NCF2 (neutrophil cytosolic factor 2)
Signalling relations curated in SPIKE. Organism: Homo sapiens.

- Interacts with: NCF1 [PMID 12169629]; RAC2 (IP) [PMID 16189514]; RAC1 (IP) [PMID 7738010, 11090627, 16189514]; CYBB (IP) [PMID 16189514]; CDC42 (IP) [PMID 7738010, 16189514]; CYBA (IP) [PMID 16189514]; NCF4 (Y2H) [PMID 11483497, 17145710]; NCF1C (IP) [PMID 16189514]